Target: VANGL2
Organism: Homo sapiens
Identifier: Q9ULK5
Protein name: Vang-like protein 2

Regulation collected from pathway and interaction resources:
CHKA (Choline kinase alpha) inhibits VANGL2 [SIGNOR; PMID 31090542]
WNT5A (Protein Wnt-5a) acts on VANGL2 [CellTalkDB; PMID 21316585]
FOXP3 (Forkhead box protein P3) regulates transcription of VANGL2 [HTRIdb; PMID 20554955]
Binding partners, no direction known: DVL1 [Cui2007, HPRD, KEGG, SPIKE, Wang; PMID 12490194, 15456783]; DVL2 [SPIKE, Wang; PMID 15456783]; DVL3 [SPIKE, Wang; PMID 15456783]; MAGI3 [Cui2007, HPRD, Wang; PMID 15195140]; PRICKLE1 [KEGG, Wang]

Intercellular roles and location: intracellular, plasma membrane, receptor, transmembrane